Compound: Se-Methyl-L-selenocysteine
KEGG compound C05689

Properties
Formula: C4H9NO2Se
Exact mass: 182.9799
Mol weight: 182.09

Reactions
L-Selenocysteine + S-Adenosyl-L-methionine <=> Se-Methyl-L-selenocysteine + S-Adenosyl-L-homocysteine (R04931, EC 2.1.1.9)
(5-L-Glutamyl)-peptide + Se-Methyl-L-selenocysteine <=> Peptide + gamma-Glutamyl-Se-methylselenocysteine (R04935, EC 2.3.2.2)
Se-Methyl-L-selenocysteine + H2O <=> Pyruvate + Ammonia + Methaneselenol (R09366, EC 4.4.1.1, 4.4.1.13)
Se-Methyl-L-selenocysteine + 4-Methylthio-2-oxobutanoic acid <=> Methylselenopyruvate + L-Methionine (R09373, EC 2.6.1.-)
S-Methyl-L-methionine + L-Selenocysteine <=> L-Methionine + Se-Methyl-L-selenocysteine (R10430, EC 2.1.1.280)

Pathways
Selenocompound metabolism (map00450)
Metabolic pathways (map01100)

Cross-references
PubChem: 7996
KNApSAcK: C00001382 C00034232
NIKKAJI: J362.852C
